Hells (MGI:MGI:106209)
Organism: Mus musculus
Type: Gene Ontology causal activity model

Annotated activities:
- Hells has chromatin binding [direct assay: PMID 15448183]
- Hells acts causally upstream of or within negative regulation of apoptotic process [mutant phenotype: PMID 11325543]
- Hells acts causally upstream of or within cellular response to leukemia inhibitory factor [expression pattern: PMID 20439489]
- Hells acts causally upstream of or within negative regulation of intrinsic apoptotic signaling pathway [mutant phenotype: PMID 11325543]
- Hells acts causally upstream of or within chromatin remodeling [mutant phenotype: PMID 11711429]
- Hells acts causally upstream of or within heterochromatin formation [mutant phenotype: PMID 15448183]
- Hells acts causally upstream of or within chromosomal DNA methylation maintenance following DNA replication [mutant phenotype: PMID 11711429]
- Hells acts causally upstream of or within lymphocyte differentiation (occurs in metanephros) [author statement supported by traceable reference: PMID 11325543]
- Hells acts causally upstream of or within urogenital system development [mutant phenotype: PMID 11325543]
Other statements:
- Hells (located in nucleus) [direct assay: PMID 11555636]